IMP biosynthesis via de novo pathway in Shigella boydii serotype 4 (strain Sb227)

Class: Purine metabolism

Sub-pathway: 5-amino-1-(5-phospho-D-ribosyl)imidazole-4-carboxamide from 5-amino-1-(5-phospho-D-ribosyl)imidazole-4-carboxylate
Step 1 of 2: Phosphoribosylaminoimidazole-succinocarboxamide synthase, gene purC (SBO_2493), UniProt Q31Y15, EC 6.3.2.6
  5-amino-1-(5-phospho-D-ribosyl)imidazole-4-carboxylate + L-aspartate + ATP = (2S)-2-[5-amino-1-(5-phospho-beta-D-ribosyl)imidazole-4-carboxamido]succinate + ADP + phosphate + 2 H(+) [RHEA:22628]
  Evidence for the pathway: by sequence model

Sub-pathway: 5-formamido-1-(5-phospho-D-ribosyl)imidazole-4-carboxamide from 5-amino-1-(5-phospho-D-ribosyl)imidazole-4-carboxamide (10-formyl THF route)
Step 1 of 1: Bifunctional purine biosynthesis protein PurH, gene purH (SBO_4027), UniProt Q31TZ1, EC 2.1.2.3, 3.5.4.10
  (6R)-10-formyltetrahydrofolate + 5-amino-1-(5-phospho-beta-D-ribosyl)imidazole-4-carboxamide = 5-formamido-1-(5-phospho-D-ribosyl)imidazole-4-carboxamide + (6S)-5,6,7,8-tetrahydrofolate [RHEA:22192]
  IMP + H2O = 5-formamido-1-(5-phospho-D-ribosyl)imidazole-4-carboxamide [RHEA:18445]
  Evidence for the pathway: by sequence model

Sub-pathway: IMP from 5-formamido-1-(5-phospho-D-ribosyl)imidazole-4-carboxamide
Step 1 of 1: Bifunctional purine biosynthesis protein PurH, gene purH (SBO_4027), UniProt Q31TZ1, EC 2.1.2.3, 3.5.4.10
  (6R)-10-formyltetrahydrofolate + 5-amino-1-(5-phospho-beta-D-ribosyl)imidazole-4-carboxamide = 5-formamido-1-(5-phospho-D-ribosyl)imidazole-4-carboxamide + (6S)-5,6,7,8-tetrahydrofolate [RHEA:22192]
  IMP + H2O = 5-formamido-1-(5-phospho-D-ribosyl)imidazole-4-carboxamide [RHEA:18445]
  Evidence for the pathway: by sequence model

Sub-pathway: N(2)-formyl-N(1)-(5-phospho-D-ribosyl)glycinamide from N(1)-(5-phospho-D-ribosyl)glycinamide (formate route)
Step 1 of 1: Formate-dependent phosphoribosylglycinamide formyltransferase, gene purT (SBO_1157), UniProt Q322G6, EC 6.3.1.21
  N(1)-(5-phospho-beta-D-ribosyl)glycinamide + formate + ATP => N(2)-formyl-N(1)-(5-phospho-beta-D-ribosyl)glycinamide + ADP + phosphate + H(+) [RHEA:24829]
  Function: Involved in the de novo purine biosynthesis. Catalyzes the transfer of formate to 5-phospho-ribosyl-glycinamide (GAR), producing 5-phospho-ribosyl-N-formylglycinamide (FGAR). Formate is provided by PurU via hydrolysis of 10-formyl-tetrahydrofolate.
  Evidence for the pathway: by sequence model

Sub-pathway: 5-amino-1-(5-phospho-D-ribosyl)imidazole from N(2)-formyl-N(1)-(5-phospho-D-ribosyl)glycinamide
Step 1 of 2: Phosphoribosylformylglycinamidine synthase, gene purL (SBO_2585), UniProt Q31XT0, EC 6.3.5.3
  N(2)-formyl-N(1)-(5-phospho-beta-D-ribosyl)glycinamide + L-glutamine + ATP + H2O = 2-formamido-N(1)-(5-O-phospho-beta-D-ribosyl)acetamidine + L-glutamate + ADP + phosphate + H(+) [RHEA:17129]
  Location: Cytoplasm
  Evidence for the pathway: by sequence model
Step 2 of 2: Phosphoribosylformylglycinamidine cyclo-ligase, gene purM (SBO_2520), UniProt Q31XZ3, EC 6.3.3.1
  2-formamido-N(1)-(5-O-phospho-beta-D-ribosyl)acetamidine + ATP = 5-amino-1-(5-phospho-beta-D-ribosyl)imidazole + ADP + phosphate + H(+) [RHEA:23032]
  Location: Cytoplasm
  Evidence for the pathway: by sequence model
